PDR3 regulon (part 4 of 6)
Saccharomyces cerevisiae S288c, YEASTRACT+

Systematic name: YBL005W
Product: drug-responsive transcription factor PDR3
Targets: 6304 genes: 60 with DNA binding evidence, 6301 with expression evidence, 57 with both
Sign: positive means that the factor raises the gene's expression

MUS81, RVS167, SAC7, UBA2, SXM1, NCB2, UTP5, HPT1, URH1, DIT2, DIT1, RPB7, PDR15, TRS120, ADE8, SIZ1, RRP17, YDR413C, ERD1, SYF1, YDR417C, RPL12B, SIP1, SNX41, RPN9,
TIF35, YDR433W, GPI19, THI74, DOT1, APT2, SSN2, ECM11, UTP6, RPS18A, YDR455C, PFA5, STP1, SPP41, RMT2, SDC1, YDR476C, SNM1, CWC21, VPS72, VPS60, RIB3, SLD5, IZH1, RSM28,
VPS3, PUF6, SEC20, LCD1, PLM2, SAM2, LPP1, SPG3, GMC1, SDH7, GRX2, SLF1, EUG1, FPR2, SPS1, AGE1, API2, YDR526C, RBA50, HLR1, QCR7, CAB1, KRE28, HSP31, STL1,
PAD1, FDC1, YDR541C, YDR543C, YRF1-1, YEL077C, YEL075C, RMD6, HXT13, YEL068C, SOM1, PCM1, POL5, RPL12A, MAK10, RML2, TCA17, FRD1, YEL045C, GTA1, YEF1, UTR2, ANP1, MCM3, ECM10,
RIP1, URA3, PXP1, MMS21, EDC3, VAC8, YEL008W, YEA6, VAB2, IRC22, NOP16, FMP52, PAC2, TMA20, PRE1, BUD25, GPA2, PRO3, GAL83, FIR1, YER034W, ARB1, KRE29, HVG1, YER039C-A,
MXR1, SAH1, ERG28, ACA1, SPO73, SAP1, RSM18, JHD1, RPL34A, HMF1, FCY21, VHR2, ICL1, MOT2, ARG56, RNR1, VTC1, ALD5, RPS24A, YOS1, PTP3, YER076C, ICP55, YER079W, AIM9,
UTP7, SBH1, DOT6, PTC2, TRP2, MET6, RAD51, UBP9, PRS2, RPS8B, RTT105, NUP157, MAM1, GLE2, FLO8, KAP123, BOI2, RPL23B, YER121W, GLO3, YCK3, DSE1, RSP5, NSA2, LCP5,
RPS26B, PMD1, GLC7, YER134C, YER135C, YER137C, YER138W-A, EMP65, UBP5, LSM5, UBP3, OXA1, BEM2, MYG1, COG3, YER158C, SPT2, PAB1, DNF1, CCA1, RAD3, ECM32, YER181C, FMP10, YER186C,
YRF1-2, YFL065C, YFL064C, YFL063W, COS4, DDI3, SNZ3, DAK2, SWP82, RGD2, SEC53, ACT1, YPT1, TUB2, MOB2, RIM15, HAC1, CAK1, BST1, EPL1, BUD27, FRS2, PAU5, YFL019C, LPD1,
SMX2, YFL015C, YFL012W, AUA1, BLM10, VTC2, MSH4, LOC1, YPI1, SAD1, YFH7, MIC19, GSY1, AIP5, CSS2, ATG18, MET10, SMC2, RPL2A, RPL29, QCR6, PHO4, RSC8, IRC5, SAP155,
KEG1, KGD4, RPN12, YFR057W, PAU11, YPS5, YGL258W-A, VEL1, ZRT1, FZF1, HXK2, BRR6, GUS1, ANK1, KAP114, CSE1, MTO1, ADE57, YGL230C, SAP4, VID30, VRG4, SDT1, BOL2, MDM34,
YGL217C, SKI8, NCS6, YPT32, CHC1, YGL204C, EMP24, YGL199C, YIP4, MDS3, GCN1, HOS2, YGL193C, IME4, COX13, CDC55, COX4, TPN1, GTS1, ATG1, SAE2, ROK1, PMR1, YGL165C, YRB30,
SUT1, YIP5, RCK1, LYS5, YGL149W, RRT6, GPI10, YGL140C, FLC3, MRM2, YGL132W, SNT2, CEG1, RSM23, MON1, RPS2, NAB2, ARO5, NSA1, YGL109W, YGL108C, RMD9, MLC1, VPS73, RPL28,
YGL102C, YGK1, LSG1, SRM1, SPC105, NUP145, NBP35, MF(ALPHA)2, MMS2, LCL3, YGL081W, HNM1, RPL7A, HSF1, YGL072C, RPB9, NPY1, ALG2, MRH4, PUS2, DUO1, YBP2, SDS23, OLE1, PRM8,
TIF4632, RPT6, ALG13, RNA15, DST1, YGL042C, YGL039W, OCH1, MIG1, RPL30, CGR1, SCW11, CWH41, PGD1, YGL024W, STT3, JAC1, KAP122, BIL2, PUF4, LEU1, PMA1, CDH1, CUL3, PEX31,
NMA2, YGR011W, MCY1, YGR016W, UGA1, VMA7, YGR022C, MTL1, THG1, RPS25A, ERV1, POP6, IMO32, TIM21, RPL26B, ACB1, ORM1, BUD9, RME1, YGR045C, TAM41, TFC4, SCM4, FMP48, YGR054W,
RSC1, ADE6, SPT4, YGR067C, ART5, YGR069W, ROM1, UPF3, YGR073C, SMD1, PRP38, MRPL25, PAC10, TWF1, TOM20, UTP22, PRP31, VAS1, TPC1, ASK10, ESP1, TEL2, MDR1, PCP1, GTF1,
NOP7, SRB5, YGR107W, CLB1, CLB6, CLD1, YGR111W, DAM1, NUP57, MEP1, PPT1, VSB1, YGR127W, UTP8, CAF130, PRE9, YGR137W, YGR139W, CBF2, ENP2, ECL1, RPL24B, GPC1, YGR151C, PTI1,
MTR3, NSR1, YGR160W, TIF4631, GTR2, YGR164W, TRS65, CLC1, PEX35, YIP1, ERG1, OKP1, QCR9, UBR1, TYS1, TFG1, HGH1, BUB1, CRH1, HIP1, FYV8, SNG1, ELP2, ZPR1, SLI1,
RPS0A, YGR219W, TOS2, HSV2, AZR1, AMA1, SMI1, NAS6, PHO81, YHB1, MIC26, PEX21, PFK1, YGR242W, MPC3, SDA1, BRF1, SOL4, MGA1, NOP19, PUP2, ENO1, GND2, MTM1, APL6,
BUD32, MES1, YGR265W, SLH1, EFG1, RNH70, CAB4, SCW4, PXR1, YOR1, BGL2, UPA1, ZUO1, IMA1, YGR290W, YGR293C, YHL050C, COS8, PAU13, YHL041W, EFM1, CBP2, YHL037C, SBP1, OCA5,
YHL026C, NPR3, MCO14, YHL017W, OTU2, PRS3, ETP1, STE20, YHL005C, MRP4, HSE1, RPL14B, TDA3, RPL27A, ARD1, SPO13, DED81, YHR020W, RPS27B, MYO1, THR1, RPN1, RRM3, ERC1, NEL1,
BRL1, PUT2, MSC7, BCD1, SRB2, DDE1, INM1, FSH1, YHR049C-A, CIC1, YHR054C, CUP1-2, VMA22, GIC1, RPP1, SSZ1, RRP3, SSF1, HTD2, DYS1, RRP4, ERG7, QNS1, PPE1, IRE1,
SAE3, LRP1, KSP1, IPI1, RPF1, YNG2, HXT4, HXT1, PAL2, SBE22, GRE3, YPT35, CTM1, YHR112C, APE4, COX23, TOM71, MSH1, CIA2, EPT1, NDT80, ANS1, FUR1, ARP1, YHR130C,
YHR131C, IGO2, SPL2, RPL42B, RPC10, DCD1, YHR145C, CRP1, IMP3, SKG6, MTC6, SPO12, SPO16, RTT107, TDA11, PEX18, MPC2, SOL3, DNA2, DBP8, NMD3, SPC97, ENO2, SVP26, GND1,
IKI1, CTF8, MDM31, NVJ1, RIX1, RPN10, PPX1, SMN1, RPS4B, SKN7, BAT1, YHR212C, YHR214W, PHO12, IMD2, VTH1, CSS1, SOA1, YIL165C, NIT1, YIL163C, SMU2, BNR1, AIM20, ESL1,
MLP2, RPL40A, PAN6, YIL141W, OM45, RPL16A, ASG1, RRT14, STH1, AYR1, SIM1, QDR2, RPI1, POR2, HPM1, SEC24, DPH1, SGA1, FYV10, LYS12, RSM25, YIL092W, UTP25, ICE2, AVT7,
YIL086C, KTR7, SDS3, CAB2, THS1, RCI37, PCI8, RPS24B, YIL067C, FIS1, EFM4, SNP1, YIL058W, YIL055C, YIL054W, SYG1, MET30, CBR1, PKP1, APQ12, PRM2, CAP2, SSM4, IRR1, YIL025C,
ATG45, HIS6, PDR11, YIL012W, TIR3, EST3, FAA3, URM1, NAS2, YIA6, BET1, CFD1, YIL001W, SGN1, MPH1, AIM21, DJP1, IST3, EGH1, PRI1, RPR2, YIR016W, YAP5, FLO11, YIR020C,
INA22, YVH1, DAL1, DAL4, DCG1, DAL7, MGA2, GTT1, YIR044C, PAU1, IMA4, REE1, YJL215C, PEX2, ECM25, MBB1, PHO90, UBP12, YJL195C, CDC6, YJL193W, RPL39, TOH1, ASG7, SET2,
ERG20, JJJ2, CIS3, FAR1, FBP26, SNA3, YJL150W, IDS2, IRC9, RPB4, YUR1, TIF2, RPS21B, MRS3, AIM23, URA2, PBS2, LSM1, ALB1, YJL119C, YJL118W, PHO86, NCA3, UTP10, MEF2,
LSB6, CHS6, SAP185, YJL027C, RNR2, YJL022W, TPH3, YJL012C-A, VTC4, CCT8, COX16, PRE3, MPP10, MRX12, SAG1, POL31, SUI2, TDH2, MET3, REC107, BNA1, PET191, RAD26, URB2, NUP85,
SSC1, CYC1, BFA1, KCH1, HIT1, YJR056C, PTK2, CBF1, MNN14, YAE1, RFC2, HAM1, LIA1, CDC11, MIR1, YJR079W, AIM24, ACF4, STE18, GRR1, JSN1, BUD4, IME1, RPL43B, JJJ3,
YUH1, SOD1, LIH1, ABM1, PXP2, RSM7, STE24, IBA57, RPS5, VPS70, STR2, XPT1, MCM22, DAN1, YKL222C, FRE2, URA1, OXP1, YRA2, STE6, EAP1, MNN4, YKT6, ACP1, DPH2,
PXA2, ASH1, LOT5, FAS1, PRS1, RPL17A, YKL177W, EBP2, MRPL38, YKL169C, KKQ8, MRP49, TPK3, YKL165C-A, MCD4, PIR1, APE2, RPS27A, RSM22, SRP102, NNR2, MCR1, DBR1, SDH1, YKL147C,
RPC25, LTV1, TGL1, CMC1, PGM1, RRN3, OAC1, VPH2, APN1, ABF1, YKL111C, KTI12, HAP4, SLD2, YKL107W, YKL106C-A, AAT1, GFA1, UTP11, YKL097C, CAB3, RRP14, TEF4, VMA5, SMY1,
DHR2, PSG1, YKL076C, LHS1, YKL070W, YNK1, YET1, YKL063C, MSN4, BLI1, TMA19, MDM35, YKL053W, CSE4, ANR2, MMO1, PHD1, SPC42, NFU1, MAE1, URA6, SKA1, CDC16, MAK11, SPT23,
RAM2, MFI2, SWD2, HCS1, ATP7, CCE1, UFD4, CAP1, RPL14A, AUR1, DID4, MRPL13, MEH1, TOF2, PRY2, YPT52, YKR015C, HEL1, NTR2, DBP7, YKR032W, SPC34, SHB17, UIP5, FMP46,
TRK2, DYN1, UTP30, TFA2, LAS1, OAF3, PAM17, GPT2, BET3, SIS2, YKR073C, AIM29, MSA2, VPS501, TRZ1, MTD1, RPF2, NUP133, OMA1, TGL4, PXL1, SRL3, SRP40, PTR2, PCK1,
SKG1, VBA5, MMP1, YLL056C, YLL054C, RPL8B, ENT4, YLL037W, RIX7, GPI13, FRA1, TPO1, PAU17, SSA2, HIF1, YLL020C, DPS1, BPT1, EMC6, SOF1, COX17, DRS1, MMM1, RTT109, NOC3,
CMS1, THI73, SSK1, NSE1, RLP24, TEN1, YLR012C, MEU1, YEH2, IRC25, SDO1, IZH3, AAT2, ADE16, YLR031W, RAD5, RSC58, MLH2, YLR036C, COX12, RIC1, AFB1, NFG1, TRX1, PDC1,
STU2, RPS0B, FCF2, NRS1, OSW2, ERG3, REX2, FRS1, BUD28, BMT6, PET309, FYV7, RGR1, LAM6, RFU1, BUD20, YLR076C, GAL2, SRL2, RAX2, SMC4, CSF1, GAA1, XDJ1, GEP5,
GIS3, ICT1, MIM2, ERG27, LCL2, SEN2, REA1, REX3, YLR111W, HOG1, AVL9, CLF1, TML25, YPS3, YLR122C, YLR124W, YLR126C, APC2, DIP2, ZRT2, ACE2, USB1, PDC5, RKM5, YLR140W,
RRN5, PUT1, SPE4, SMD3, PEP3, GID11, STM1, PCD1, ACS2, RNH203, ASP3-4, YLR162W, YLR169W, TAG1, CBF5, YLR179C, SAM1, EMG1, MDL1, PEX13, HCR1, NCW2, PWP1, NOP56, YLR198C,
PBA1, YLR202C, MSS51, QRI5, HRD3, CLB4, TUB4, CRR1, FRE1, CPR6, MSC3, RSA3, UTP13, IFH1, YLR230W, EST1, TOP3, YLR235C, THI7, FAR10, VPS34, CSC1, MAP1, YEF3, SSP120,
HAP1, GSY2, VPS63, TMA7, PDR8, BOP2, SEC22, YLR269C, CMG1, YCS4, YSH1, YLR279W, YLR280C, RSO55, PUT7, NNT1, CTS1, YLR287C, MEC3, GCD7, ACO1, STT4, CDA2, YLR311C, MRPL15,
CDC3, TAD3, YLR317W, MMS22, CWC24, NMA1, JIP3, RPS25B, NUP2, SGD1, VRP1, YLR339C, RPP0, SPO77, FKS1, RPL26A, CIS1, KAP95, YLR349W, BUD8, ILV5, RSC2, YLR358C, ADE13, STE11,
YLR363W-A, GRX8, ARC18, ROM2, VID22, YLR374C, STP3, FBP1, SEC61, IKI3, SWC7, VAC14, ART10, ATP10, CST9, AFG2, BDF1, YLR400W, DUS3, DUS4, RPL31B, GAG1, UTP21, BER1, INA1,
PUN1, YLR416C, CDC73, YLR419W, URA4, RPN13, DCK1, ATG17, SPP382, CRN1, SEN1, IMD3, TSR2, SEC39, YLR444C, FPR4, LEU3, RIF2, YLR460C, PAU4, YLR462W, YLR464W, YRF1-4, YRF1-5, COX14,
ERG13, PGA3, TUB3, GTR1, YML119W, NGL3, DAT1, URA5, SEC65, MDM1, YML101C-A, YML096W, UTP14, PRE8, UFO1, TUB1, YML084W, YML083C, TDA9, CPR3, WAR1, RPL6A, SMA2, ORC1, TEM1,
OGG1, SML1, CYB2, RSE1, RRN11, CAT2, LFT1, CGI121, AMD1, TSA1, YOX1, RPS18B, CVM2, YML018C, PSP2, YML012C-A, ERV25, SPT5, YML009W-B, YML009C-A, ERG6, GIS4, GLO1, YPT7, CDC5,
MIX17, TAF4, PLB2, HXT2, CLU1, SEC59, BUD22, ERG5, MAC1, UBC7, PEX12, YMR027W, TAP42, FAR8, HOF1, MIH1, ARA2, ARG80, MCM1, ERB1, FAR3, STV1, AAC1, YMR057C, FET3,
SAM37, RNA14, KAR5, AVO2, MOT3, IRC21, RCO1, PDS5, NAM7, YMR082C, ADH3, YMR085W, SEG1, NPL6, AIP1, UTP15, CTF13, SNO1, ATP25, MUB1, LAF1, YKU80, EUC1, MED11, YMR114C,
ASC1, SPC24, ADE17, RPL15B, YMR122C, PKR1, EPO1, SAS2, ECM16, RRB1, REC114, ERG29, YMR135W-A, SIP5, FDO1, NDE1, LDO45, YMR153C-A, MRPS8, CVM1, PAH1, EAR1, DDR48, PAI3, SIP18,
SPT21, YMR181C, RTP1, HSC82, YMR187C, GCV2, GYL1, YMR193C-A, CIK1, CLN1, ERG2, TOM40, PFK2, YMR209C, SCJ1, GAS3, SKY1, GUA1, TRS130, ESC1, FMP42, ORA1, MTF1, RPS10B, PEP5,
FUS2, TAF9, YHM2, RPL20A, FAA4, GAD1, YMR253C, YMR254C, COX7, RRN9, ZDS1, FCP1, AEP2, RIT1, HAS1, TDA1, GOT1, LCB1, LIP1, DYN3, ADE4, YME2, SCW10, GAS1, NIP1,
GLC8, ELP6, YNL337W, SNO2, SNZ2, MDJ2, EGT2, PFA3, FIG4, YNL319W, PFS2, EMW1, KRI1, BXI1, YPT11, YNL303W, RPS19B, TOS6, CLA4, YNL296W, MRX6, RIM21, MSB3, RFC3, PCL1,
SEC21, MRPL10, POP3, GOR1, TOF1, BNI1, PIK1, YNL266W, LTO1, DSL1, FOL1, MRPL17, RPA49, CRS1, NAR1, YTP1, YNL235C, BNI4, CSL4, PDR16, ELA1, URE2, YNL228W, SSU72, ADE12,
MGS1, PPN2, RAP1, VID27, MER1, SSB2, YNL208W, RIO2, YNL205C, SPS18, YNL203C, PSY2, SLZ1, YNL193W, CHS1, YNL190W, SRP1, KAR1, UBP10, MRPL19, IPI3, RHO5, YNL179C, RPS3, MRPL22,
NOP13, MDG1, APC1, FMP41, BNI5, YNL165W, RPL42A, CBK1, YGP1, ASI2, PGA1, IGO1, YCK2, GIM3, RPC31, YNL150W, YNL146W, YNL143C, MEP2, AAH1, YNL140C, NAM9, FPR1, YNL134C, TOM22,
CPT1, TEP1, FAR11, ESBP6, NAF1, NMA111, YNL114C, RPC19, DBP2, CYB5, YNL108C, YAF9, YNL105W, LEU4, AVT4, RAS2, PHO23, RPS7B, APP1, RHO2, TOP2, TCB2, PMS1, EOS1, TPM1,
NIS1, MLF3, MSK1, LAT1, RPL16B, YNL067W-A, NOP2, YNL057W, POR1, VAC7, SLM2, YNL046W, YIP3, COG6, BDP1, GPI15, IDH1, NCE103, HHT2, HHF2, KTR5, YNL028W, SSN8, ARK1, YNL019C,
YNL018C, PUB1, SPO1, PYP1, SIS1, LST8, HRB1, RLP7, CIT1, YNR001W-A, ATO2, YNR005C, PRP2, URK1, YNR014W, SMM1, RCF2, YNR021W, MRPL50, SNF12, MPP6, SEC12, HUB1, MRPS12, RSM19,
DBP6, COQ2, MVD1, AGA1, TRM112, LYS9, POP2, NOG2, ESF2, BIO3, PUL3, YNR064C, YNR065C, DSE4, YNR068C, HXT17, AIF1, PAU6, YNR077C, AAD15, YOL163W, YOL162W, HPF1, ZPS1, GRE2,
DCP1, CTR9, NOP8, RIB4, RRP40, PPM2, ARG8, CDC33, RTC1, PFK27, GAS4, YOL131W, YGK3, MDH2, TRM11, SMF1, RPS19A, PAP2, MDY2, ZEO1, WSC3, IZH4, WRS1, HMI1, RFC4,
ADH1, PHM7, IRA2, YOL079W, ATP19, BRX1, MDM20, RTG1, PRS5, MAM3, GPD2, YOL057W, AIM39, DDR2, SPE2, GAL11, GSH2, LDS2, PSK2, NGL1, NOP12, RPP2A, YOL037C, SMC5, MSE1,
OPI10, YAP7, MIM1, LAG2, IFM1, TSR4, DIS3, TAT2, IRC10, YOL014W, YOL013W-A, HRD1, PLB3, RCL1, CSI2, TOP1, RPB11, PHO80, RRP6, YSP3, UTP23, SGT2, YOR008W-B, TIR2, AUS1,
YOR012W, YOR013W, ERP4, ROD1, SFM1, YOR024W, YOR029W, AKR2, YOR041C, TOM6, DBP5, RAT1, RSB1, YOR050C, TMC1, NOB1, SGT1, ASE1, SLD7, YNG1, ALG8, VPS5, VAM10, GYP1, NRT1,
DIA2, TGL5, YOR082C, TCB1, TMA46, ARF3, RPS7A, YOR097C, KTR1, RAS1, VAM3, RGS2, TFC7, LEO1, CAT5, RGA1, ADE2, EFT1, BAG7, SFL1, ARP8, ELG1, PNO1, YOR146W, RPB2,
SME1, MTR10, YRR1, SEY1, RPS28A, GLN4, YOR169C, YOR170W, LCB4, YRM1, DCS2, MED4, ALE1, HEM15, MPC54, IES4, ULS1, SLK19, MCA1, YOR199W, YOR200W, GEP3, NOC2, RET1, STE4,
SPR2, AIM41, STE13, ODC2, RPB8, ISU2, WTM2, WTM1, MKK1, KIN4, IRC13, DFR1, ESA1, ENV9, YOR248W, CLP1, TMA16, CDC31, GPN2, FSF1, MOD5, RIM20, CAF20, FSH3, PLP2,
YOR282W, RDL2, RRP36, YPK9, RRS1, UAF30, MUM3, YOR300W, RAX1, ISW2, BIL1, MCH5, SLY41, YOR309C, NOP58, RPL20B, SFG1, FRT1, PDR10, SCD5, YOR331C, MRS2, UBC11, RPA43, RPA190,
YOR342C, REV1, PYK2, SOG2, MSC6, GDS1, CIR2, PDE2, YOR364W, YOR366W, SCP1, RPS12, MRS6, GPB1, GDH1, ATF1, AMF1, RDR1, FIT2, FIT3, YOR389W, PAU22, YPL278C, SAM3, SAM4,
ATP15, KAR9, PLC1, DIM1, APM1, YPL257W, CLN2, HFI1, YAH1, ATG41, RPL36B, YPL245W, SUI3, ENV7, RVB2, SSO1, FMP40, RPL1A, SAR1, YPL216W, CBP3, THI6, PUS1, NIP7, RKM1,
TYW1, TPK2, ETL1, RPL7B, APL5, MF(ALPHA)1, MRN1, RTT10, TCO89, TRE1, MEX67, PET20, TGS1, RRD2, PPT2, NOP53, KES1, RPL33A, YPL142C, SPP1, GIP3, YPL136W, ISU1, TAF14, HHO1,
TFB2, IDI1, BEM3, YPL114W, YPL113C, CAR1, MSD1, FMP30, ELP4, ATG21, INA17, PNG1, SEC62, NOG1, SSU1, RPS6A, ELP3, SEC16, RPS9A, YPL080C, RPL21B, YPL077C, GPI2, YPL073C, UBP16,
YPL071C, MUK1, YPL068C, HTC1, TIM50, MFM1, GRX5, PDR12, LCL1, LGE1, KTR6, DIG1, SGF11, NOP4, SSN3, ISM1, EGD1, PMA2, YFS1, SVL3, TRM44, SUV3, SMA1, SKS1, YPL025C,
RMI1, MET12, ECM23, VTC3, CTF19, IRC15, RRP12, TAF3, RET3, AEP3, CIT3, AIM45, REC8, HAA1, SUT2, RPA135, YPR015C, TIF6, RLF2, MCM4, ATP20, AGC1, YME1, ATH1, NTO1,
HTS1, ARP7, GLN1, VMA13, ERV2, RPL43A, YPR044C, MAK3, YPR053C, SMK1, ARO7, FCY1, YPR071W, LTP1, TKL1, YPR074W-A, OPY2, YPR077C, TEF1, MDM36, YPR084W, SUA7, VPS69, NVJ2, YPR092W,
ASR1, YPR096C, YPR099C, RPL11A, PRE2, COG4, ISR1, DBF20, MRD1, PIS1, ALE2, RGC1, CLB5, ANT1, SCD6, RPS23B, SPN1, TOM5, YPR136C, MEP3, LOA1, TAZ1, KAR3, RRP15, ASN1,
YPR146C, YPR147C, YPR148C, YPR150W, URN1, TDA6, KRE6, GPH1, SGV1, ORC4, TIF3, MMS1, RHO1, MET16, NUT2, PRP4, AOS1, GDB1, SKI3, RPC82, QCR2, AQY1, OPT2, YPR196W, ARR1,
Q0010, Q0032, COX1, AI2, AI3, AI4, AI5_ALPHA, ATP8, ATP6, Q0092, COB, BI2, BI4, VAR1, Q0144, Q0182, COX2, Q0255, COX3, GDH3, BDH2, ECM1, ACS1, AIM2, SPC72,
YAL045C, GCV3, CDC19, RBG1, PRP45, SNC1, SAW1, DRS2, MAK16, LTE1, PMT2, CCR4, FUN30, LDS1, TPD3, DEP1, CYS3, SPO7, FUN14, SSA1, VPS8, TFC3, ERP1, SEN34, BUD14,
ADE1, KIN3, CDC15, UIP3, KTD1, YAR030C, PRM9, YAT1, SWH1, YAR053W, YAR060C, YAR061W, YAR062W, YAR066W, IMD1, YAR075W, YBL113C, YBL111C, YBL109W, YBL107W-A, SFT2, YBL100C, BRN1, YBL096C, MRX3,
ROX3, AVT5, TEL1, RPL23A, ALG3, YBL081W, NUP170, ILS1, RPS8A, KTI11, YBL071C, YBL070C, AST1, UBP13, YEL1, SHP1, YBL053W, SAS3, EDE1, PSY4, COR1, FUI1, URA7, APL3, STU1,
RIB1, PET9, YBL029W, RPL19B, NCL1, PIM1, HAP3, POP8, FUS3, ACH1, RRN6, FMT1, LAA2, ALK2, UTP20, HTA2, HTB2, COQ1, UGA2, DSF2, KAP104, GAL1, FUR4, ETR1, YBR027C,
YPK3, CDS1, RKM3, RPL4A, EDS1, HMT1, CHS2, ATP3, FIG1, FAT1, RPS11B, REB1, YBR051W, RFS1, PRP6, MRX18, ORC2, YBR062C, CNM1, YBR064W, TAT1, SLM4, UBC4, TEC1, MIS1,
AAC3, YBR085C-A, IST2, POL30, GWT1, SIP4, YJL086C, EXO70, TAX4, SCP160, PRY3, NET1, UTP18, YJL067W, COA3, LAS21, IKS1, TIM54, IRC8, CHM7, UBX6, NSP1, KAR2, YJL032W, MAD2,
VPS53, YPL276W, FDH2, YAR009C, YCL074W, YCL075W, YBL005W-B, YDR098C-A, YDR261C-C, YDR316W-B, YDR316W-A, YDR365W-A, YEL076C, YEL076C-A, YER137C-A, YFL002W-A, YGR161C-D, YGR027W-A, YGR161C-C, YHL009W-A, YIL080W, YIL082W-A, YJR027W, YJR026W, YLR157C-B,
LYS21, YLR035C-A, YLR256W-A, YLR410W-A, YML040W, YOL103W-B, YPL257W-B, YPR158C-D, YPL060C-A, YPR158C-C, YBR012W-A, YBL101W-A, AAP1, YBR012W-B, YDR210C-D, YDR261C-D, YDR261W-A, YGR161W-A, YHR214C-B, YJR029W, YMR050C, YNL054W-B, YOR192C-B, YCL022C, YKR035C,
YLL047W, YLL044W, YLR434C

Microarray analysis - WT vs TF Deletion (indirect evidence; Salin 2008, PMID 18627600). Strain BY4742. Condition: Grown in YPD medium at 30 ºC to and A600 of 0.5. Sodium selenite (1 mM) treatment for 60 min. Transcription factor gene deletion. Genes negatively regulated (2536):
SEO1, YAL066W, YAL065C, YAL064W-B, TDA8, YAL064W, TIM12, PHO3, PBY1, RXT2, MMS4, FES1, SND3, AIM3, ALG1, CYC8, YBR116C, GRS1, YBR124W, CCZ1, AGP2, CKS1, MAK5, SUP45, ADH5,
MRPS9, TBS1, RPB5, CNS1, SLI15, ICS2, AMN1, CDC28, UBS1, POP7, SEC66, SMY2, ECM31, RPS6B, SMP1, YBR184W, GDT1, NTC20, RPS9B, MSI1, YBR197C, MCM7, LDH1, KTR3, DUR12,
MET8, SDS24, PYC2, YBR220C, PCS60, YBR224W, YBR225W, YBR226C, MCX1, ROT2, SWC5, YBR232C, ARC40, VHC1, PRP5, AAG1, ERT1, GPX2, ISW1, ENP1, SRB6, MTC4, TAE1, MIC12, YPT10,
TSC10, REI1, SLM6, EFM2, RIF1, YBR277C, DUG2, VBA2, YCL076W, CHA1, VAC17, MRC1, KRR1, FYV5, SPB1, LRE1, APA1, SPS22, YCL046W, ATG22, GFD2, LSB5, RNQ1, HBN1, YCL023C,
LEU2, NFS1, DCC1, BUD3, GBP2, CWH36, LDB16, YCL002C, CDC10, CIT2, YCR006C, RVS161, POL4, RBP95, YCR018C-A, MAK32, PET18, MAK31, YCR022C, SLM5, PMP1, YCR025C, RHB1, SYP1, SNT1,
ELO2, RRP43, RBK1, YCR038W-A, MATALPHA2, YCR043C, PER1, RRT12, BUD23, YCR049C, RSC6, THR4, PWP2, TAH1, BUD31, HCM1, SED4, CPR4, RSA4, SSK22, PAT1, TRX3, YCR085W, YCR090C, CDC39,
CDC50, YCR097W-A, GIT1, YCR099C, YCR101C, AAD4, YDL241W, LRG1, ADY3, MFG1, SSB1, YDL228C, SHS1, YDL221W, RRI1, GDH2, PRR2, NOP6, SHR3, UGA4, CWC2, YCX1, ACK1, TRM8, MGT1,
YDL196W, SEC31, SNF3, ARF1, RBS1, RPL41A, PCL9, DLD2, AIR2, DLD1, PAR32, GLT1, NRP1, DHH1, STE7, YDL158C, DMO2, CMR1, SAS10, COP1, CRD1, SCM3, RPL35B, RDI1, PCL2,
HNT1, YDL124W, EXP1, CYK3, NUP84, IWR1, YDL114W-A, TRM3, TMA17, MSS2, NSE4, POL3, PMT1, PMT5, SRP14, ASM4, LUC7, RPS16B, RPL13A, RPP1A, RPL31A, BRE1, AHK1, YDL071C, BDF2,
IDP1, RPS29B, TSR1, RAD59, PSA1, LHP1, YDL050C, STP4, SIT4, FAD1, SIR2, YDL038C, PUS9, DBP10, ARP2, YDL026W, RTK1, DIA3, GPD1, OSH2, YDL016C, TSC13, NOP1, SLX5, GRX6,
ATP16, RMD1, RCR2, RAD57, SOK1, RPL4B, KCS1, GCV1, ATG31, SES1, RPS11A, REG1, YDR034C-A, ARO3, EHD3, KRS1, BAP3, HEM12, YDR053W, CDC34, YOS9, MAK21, RTR2, SNF11, PPH3,
SED1, SHU2, TFB5, VPS41, TVP23, SSS1, VTC5, RLI1, DNF2, GIS1, MSH6, ARX1, YDR102C, SPO71, FOB1, ALT2, YDR114C, VBA4, TRM1, KIN1, FIN1, YCF1, HPR1, MTQ2, MKC7,
SWI5, YDR149C, CTH1, GIR2, RPA14, SAC3, ACL4, TRM82, CDC37, SEC7, HSP42, SUP35, ARG82, RSM24, NGG1, CSN9, NVJ3, PLP1, ATC1, UPS3, SND1, YDR187C, SLY1, RVB1, HST4,
YDR193W, RKM2, YDR203W, YDR209C, CPP2, SPR28, YDR220C, YDR222W, HTB1, HTA1, PCF11, HEM1, LYS4, PRP42, SEC26, YDR239C, PRP28, YDR250C, BTT1, MET32, SWM1, YDR262W, YDR278C, RNH202, PHM6,
GCN2, INM2, HRQ1, SUR2, ATP5, BFR2, PRO1, CFT1, CPR5, PMT7, GIC2, SUM1, IPK1, SWA2, DAD4, ASP1, TIM11, UTP4, PEX3, RQC1, YDR340W, SVF1, MRP1, PAL1, YPS7,
ATP22, YPQ2, TRP4, YDR355C, CNL1, YDR360W, BCP1, TFC6, ESC2, CDC40, MOR1, KEI1, YPR1, DXO1, VPS74, LSM6, RGA2, YRA1, ATO3, SAC7, UBA2, SXM1, YDR396W, NCB2, UTP5,
HPT1, YDR401W, DIT2, PDR15, SIZ1, RRP17, ERD1, YDR417C, RPL12B, SIP1, SNX41, BNA7, NPL3, GPI17, PPZ2, DOT1, APT2, SSN2, ECM11, RPS17B, ADA2, UTP6, RPS18A, YDR455C, NHX1,
TOM1, PFA5, RMT2, YDR467C, UGO1, RPL27B, TRS31, YDR476C, SNF1, SNM1, CWC21, VPS72, VPS60, IZH1, RSM28, PUF6, ITR1, LCD1, PLM2, SAM2, SPG3, GMC1, GIN4, SDH7, GRX2,
YDR514C, GRH1, EUG1, FPR2, URC2, YDR521W, AGE1, YDR526C, RBA50, HLR1, QCR7, CAB1, KRE28, HSP31, FDC1, IRC4, YDR543C, YEL077C, YEL075C, YEL073C, RMD6, DSF1, HXT13, CAN1, NPR2,
CIN8, SOM1, PCM1, POL5, RPL12A, MAK10, VMA8, TCA17, FRD1, GLY1, YEL045C, IES6, GTA1, UTR2, UTR4, MCM3, BUD16, YEL028W, YEL025C, RIP1, GEA2, PXP1, PMP2, GTT3, EDC3,
VAC8, YEA6, NOP16, PMI40, FMP52, PAC2, PRE1, BUD25, GPA2, PRO3, YAT2, GCD11, CHO1, MIG3, SMB1, YER034W, ARB1, KRE29, YER039C-A, MXR1, SAH1, MEI4, SAP1, CAJ1, TPA1,
RSM18, HOM3, FCY2, RPL34A, HMF1, FCY21, FCY22, CEM1, VHR2, ALD5, RPS24A, YER076C, YER079W, SER3, ILV1, TRP2, MET6, RPS8B, NUP157, KAP123, BOI2, RPL23B, SHO1, YER121W, GLO3,
DSE1, NSA2, LCP5, VFA1, PMD1, GLC7, YER134C, YER135C, YER137C, YER138W-A, EMP65, LSM5, PEA2, UBP3, YER152C, PET122, BUR6, CHD1, BCK2, RAD3, BRR2, RAD24, ECM32, PDA1, FMP10,
PUG1, YER186C, YER189W, YRF1-2, YFL064C, SNO3, SNZ3, RGD2, FMP32, ACT1, YPT1, TUB2, RPO41, MOB2, RIM15, AGX1, BUD27, FRS2, PAU5, YFL019C, SMX2, SEC4, VTC2, MSH4, DEG1,
LOC1, NIC96, SAD1, YFR006W, DCV1, YFR012W-A, GSY1, AIP5, IGD1, FAB1, CSS2, ATG18, ROG3, SMC2, RPL2A, RPL29, QCR6, PHO4, YFR035C, RSC8, IRC5, ERJ5, KEG1, RPN12, YFR057W,
COS12, PAU11, YPS5, HXK2, RAI1, GUS1, TAD1, ANK1, KAP114, MTO1, ADE57, YGL230C, SHE10, VID30, VRG4, BOL2, MDM34, YGL214W, NCS6, MIG2, CHC1, KEX1, YGL199C, MDS3, HOS2,
YGL193C, COX13, CDC55, TPN1, YGL185C, STR3, GTS1, ATG1, YGL176C, SAE2, XRN1, ROK1, YGL165C, YRB30, SUT1, YIP5, YGL159W, RCK1, LYS5, YGL149W, RRT6, TIP20, GPI10, YGL140C, FLC3,
YGL138C, MRM2, RPL1B, PCL10, ITC1, SNT2, RPS2, NAB2, PRP43, YGL118C, ARO5, SNF4, TAF6, NSA1, YGL109W, YGL108C, MLC1, VPS73, RPL28, YGL102C, YGK1, LSG1, SRM1, PAN2, SPC105,
NUP145, NBP35, MF(ALPHA)2, MMS2, LCL3, MPC1, HNM1, RPL7A, HSF1, YGL069C, MNP1, NPY1, MRH4, PUS2, YBP2, GEP7, SDS23, OLE1, PRM8, TYW3, TIF4632, RPT6, ALG13, RNA15, YGL042C,
YGL041C, YGL039W, MIG1, AGA2, CGR1, SCW11, CWH41, PGD1, GET1, JAC1, PUF4, LEU1, BRP1, CDH1, ERG26, CUL3, PEX31, NMA2, YGR011W, MCY1, SNU71, YGR016W, UGA1, YGR022C, THG1,
YGR025W, RPS25A, ERV1, POP6, IMO32, YGR035C, ORM1, KSS1, BUD9, YGR045C, TAM41, TFC4, SCM4, FMP48, YGR054W, PEF1, ADE6, SPT4, YGR064W, YGR067C, YGR069W, ROM1, ENV11, YGR073C, SMD1,
PRP38, MRPL25, PAC10, TWF1, RPL11B, UTP22, DBF2, DRN1, TPC1, ASK10, ESP1, TEL2, MDR1, NOP7, CLB1, YGR111W, DAM1, SPT6, NUP57, MEP1, YGR122C-A, PPT1, YGR126W, YGR127W, UTP8,
PRE9, YGR137W, CBF2, ENP2, RPL24B, GPC1, YGR151C, RSR1, CYS4, NSR1, YGR160W, TIF4631, GTR2, YGR164W, RBG2, ERG1, ATF2, OKP1, YGR182C, QCR9, TYS1, TFG1, HGH1, BUB1, YGR190C,
HIP1, FYV8, SNG1, PMT6, ELP2, YCH1, YGR210C, ZPR1, SLI1, RSM27, CCH1, YGR219W, TOS2, HSV2, NAS6, PHO81, MIC26, SPG1, PFK1, BRF1, SOL4, MGA1, NOP19, GCN5, ENO1,
GND2, TNA1, MES1, YGR265W, EFG1, YGR272C, TAF1, CWC22, PXR1, YOR1, UPA1, ZUO1, BIO2, IMA1, MAL13, MAL11, YGR290W, YHL041W, CBP2, YHL037C, SBP1, GUT1, GOS1, OCA5, YHL026C,
SNF6, NPR3, SPO11, MCO14, OTU2, YHL012W, PRS3, ETP1, STE20, SHU1, YHL005C, MRP4, HSE1, RPL14B, OSH7, QCR10, LEU5, TCD1, STP2, TDA3, ARD1, DED81, YHR020W, RPS27B, ECM12,
MYO1, VMA16, RPN1, RRM3, ERC1, PUT2, MSC7, BCD1, DDE1, INM1, YHK8, FSH1, YHR049C-A, COX6, CIC1, RSC30, CPR2, VMA22, GIC1, RPP1, SSZ1, RRP3, SSF1, HTD2, DYS1,
TRM5, NOP10, QNS1, PPE1, NMD2, YHR078W, IRE1, SAE3, KSP1, IPI1, NAM8, RPF1, GAR1, HXT4, HXT1, PAL2, BIG1, SBE22, GRE3, GGA2, APE4, DMA1, COX23, CIA2, FUR1,
ARP1, YHR130C, YHR131C, IGO2, RPL42B, CHS7, RPC10, MRPL6, IMP3, SKG6, SPO12, RTT107, PEX18, SOL3, THP2, DBP8, NMD3, SPC97, YHR173C, ENO2, FMO1, ROF1, OYE2, SVP26, RGD3,
GND1, PFS1, IKI1, CTF8, NVJ1, RIX1, RPN10, PPX1, RPS4B, MNL1, SCH9, SKN7, SET5, BAT1, YHR214W, PHO12, IMD2, YIL174W, CSS1, YIL165C, NIT1, YIL163C, BNR1, AIM20, MCM10,
MLP2, RPL40A, ATG32, NDC80, RPL16A, ASG1, RRT14, STH1, KGD1, SIM1, QDR2, RPI1, SDP1, HOS4, SEC24, MOB1, DPH1, SGA1, UTP25, ICE2, AVT7, YIL086C, KTR7, SDS3, AIR1,
THS1, RCI37, PCI8, RPS24B, YIL067C, FIS1, EFM4, YRB2, SNP1, RGI2, YIL054W, PCL7, SYG1, MET30, CBR1, PKP1, APQ12, TED1, CAP2, SSM4, YIL025C, ATG45, HIS6, YIL014C-A, PDR11,
TIR3, DOT5, EST3, YIA6, CFD1, YIL001W, MPH1, DJP1, IST3, EGH1, RPR2, YIR016W, FLO11, YIR020W-A, INA22, YVH1, DAL4, DCG1, DAL3, LYS1, GTT1, YIR044C, PAU1, IMA4, IMA5,
HXT8, PEX2, YJL202C, PHO90, YJL195C, YJL193W, RPS14B, RPS22A, RPL39, MNN5, YJL175W, RFA3, SET2, ERG20, TPK1, FBP26, YJL150W, DAS1, IDS2, IRC9, YUR1, TIF2, RPS21B, LCB3, MRS3,
YJL132W, AIM23, URA2, LSM1, ALB1, YJL120W, YJL119C, YJL118W, NCA3, GZF3, UTP10, YJL107C, IME2, PAM16, GSH1, LSB6, CHS6, SAP185, PHS1, YJL027C, RNR2, TPH3, CCT8, YJL007C, CTK2,
SYS1, PRE3, MPP10, MRX12, SAG1, TDH2, SPC1, PEX39, ILV3, YJR018W, RBH2, GEF1, URB2, NUP85, UTR1, OSM1, RAD7, YJR056C, CBF1, MNN14, RPA12, CCT5, ARP3, YAE1, RFC2,
HAM1, LIA1, NPA3, MIR1, YJR079W, EAF6, ACF4, GRR1, JSN1, BUD4, IME1, RPL43B, YUH1, VPS25, URA8, ADO1, LIH1, YMR1, PXP2, STE24, ATP2, RPS5, VPS70, EFM3, STR2,
NMD5, TIM8, MET5, IML1, HIR3, IPA1, YJR142W, RPS4A, COS5, YKL225W, YKL222C, FRE2, COS9, URA1, YRA2, ADD66, LOS1, MNN4, PTK1, PEX1, YKT6, MST1, DPH2, CNB1, FAT3,
ASH1, LOT5, FAS1, PRS1, RPL17A, YKL177W, EBP2, MRPL38, YKL169C, KKQ8, TPK3, YKL165C-A, MCD4, PIR1, PIR3, KDX1, APE2, RPS27A, RSM22, YKL153W, NNR2, MCR1, DBR1, SDH1, TGL1,
RMA1, PMU1, RRN3, SSH4, OAC1, PRR1, YKL115C, APN1, ABF1, HAP4, YKL107W, UTP11, MTC2, YJU2, MBR1, MIF2, CAB3, MDH1, RRP14, TEF4, VMA5, SMY1, LHS1, YKL070W, NUP100,
YET1, MSN4, BLI1, TMA19, MDM35, YKL053W, CSE4, ANR2, DCW1, PRI2, MMO1, SPC42, NFU1, RGT1, TTI1, MAE1, TFA1, TCD2, PAN3, URA6, SKA1, CDC16, RAM2, ATP7, ARC19,
UFD4, MRT4, LAC1, SFT1, RPL14A, AUR1, MRP17, VPS1, YKR005C, MRPL13, MEH1, YKR012C, YPT52, YKR015C, VPS51, NTR2, RQT4, DBP7, RPC37, YKR032W, KAE1, YKR041W, SHB17, NAP1, FMP46,
YSR3, DYN1, TRM2, RPS21A, UTP30, KTR2, TFA2, LAS1, PAM17, GPT2, BET3, MET1, YKR070W, SIS2, YKR073C, VPS501, TRZ1, MTD1, RPF2, NUP133, OMA1, TGL4, PXL1, SRL3, SRP40,
BAS1, MMP1, COF1, LDB18, RPL8B, VPS13, ENT4, GRC3, RIX7, IRC19, YLL032C, GPI13, FRA1, ISA1, SSA2, HIF1, SPA2, YLL020C, DPS1, SOF1, COX17, MMM1, RTT109, NOC3, CMS1,
THI73, SSK1, NSE1, RLP24, MEU1, IRC25, SDO1, IZH3, SED5, AAT2, ADE16, RPL15A, YLR031W, RAD5, RSC58, MLH2, YLR036C, NFG1, TRX1, PDC1, STU2, YLR046C, RPS0B, MLO50, FCF2,
IES3, ERG3, REX2, RPL22A, BUD28, BMT6, MEF1, RGR1, RFU1, BUD20, RPL10, BOS1, SIC1, GAL2, SRL2, RAX2, CSF1, GEP5, IOC2, KIN2, CHA4, ERG27, LCL2, SEN2, REA1,
REX3, YLR111W, HOG1, YPS3, YLR122C, YLR123C, YLR124W, YLR126C, DIP2, ZRT2, ACE2, USB1, NHA1, YLR140W, RRN5, DPH6, ACF2, SPE4, SMD3, GID11, ACS2, RNH203, ASP3-1, ASP3-3, ASP3-4,
YLR162W, DPH5, TAG1, CBF5, YLR179C, VTA1, TOS4, EMG1, SKG3, MDL1, MMR1, PEX13, PWP1, NOP56, YLR198C, PBA1, YLR202C, ENT2, HRD3, CRR1, CDC123, UTP13, IFH1, YLR225C, ECM22,
CDC42, YLR232W, YLR235C, FAR10, CSC1, MAP1, YEF3, HAP1, GSY2, VPS63, YPT6, TMA7, PDR8, BOP2, SEC22, YCS4, YSH1, YLR278C, YLR279W, YLR280C, PUT7, NNT1, RPS30A, MEC3, GUF1,
GCD7, GSP1, YLR296W, EXG1, HRI1, ACO1, CDA2, MRPL15, CDC3, BUD6, NMA1, REC102, JIP3, YLR334C, NUP2, SGD1, YLR339C, RPP0, CIS1, DIC1, YLR349W, NIT3, BUD8, TAL1, ILV5,
RSC2, ADE13, YLR363W-A, ARC18, ROM2, ELO3, VID22, YLR374C, PSY3, YLR379W, CTF3, IKI3, VAC14, RPS29A, CCW14, CST9, VPS33, AFG2, SKI2, BDF1, YLR400W, DUS3, YLR402W, DUS4, RPL31B,
BER1, INA1, VPS36, CDC73, YLR419W, URA4, DCK1, CRN1, SEN1, IMD3, LSM3, MRPL4, SEC39, SIR3, GMC2, FPR4, SST2, RIF2, GAB1, YLR460C, PAU4, YLR462W, YLR464W, YRF1-4, YRF1-5,
YML122C, GTR1, TAF8, DAT1, CTK3, SEC65, NUP188, YML099W-A, YML094C-A, PRE8, YML089C, UFO1, TUB1, YML084W, YML083C, TDA9, DUS1, BET5, WAR1, HMG1, RPL6A, SMA2, ORC1, RPS1B, OGG1,
SML1, CYB2, PRM6, RRN11, YMD8, LFT1, CGI121, YML034C-A, RAD52, TSA1, YOX1, RPS18B, RPS17A, APT1, CVM2, YML018C, PSP2, TAF11, YML012C-A, RAD33, SPT5, YML009C-A, ERG6, YML003W, VRL1,
YPT7, AIM34, TAF4, PLB2, YMR007W, ANY1, HXT2, YMR013W-A, BUD22, ERG5, STB4, UBC7, PEX12, YMR027W, TAP42, HOF1, MIH1, SUB1, IOC4, ERB1, FAR3, STV1, AAC1, YMR057C, SAM37,
RNA14, KAR5, NAT4, MOT3, IRC21, RCO1, CTF18, SEC14, ISF1, YMR082C, ADH3, NPL6, UTP15, ATP25, MUB1, YKU80, SPG4, ILV2, FOL3, ASC1, PKR1, EPO1, DLT1, SAS2, ECM16,
RRB1, JLP2, GID8, RIM11, SIP5, YMR141C, RPL13B, FDO1, TIF34, LDO45, IMP1, RIM13, YMR155W, MRPS8, CVM1, HLJ1, DDR48, PAI3, SPT21, SSO2, YMR187C, GCV2, SGS1, SPG5, GYL1,
RPL36A, YMR194C-A, CIK1, RAD14, ERG2, PFK2, HFA1, YMR209C, DML1, EFR3, SCJ1, GAS3, SKY1, GUA1, TRS130, ESC1, FSH2, UBP8, MRPL44, RPS10B, RNH1, YHM2, RPL20A, COA6, FAA4,
RKR1, YMR253C, COX7, PET111, PRP24, RCE1, BUL1, ATR2, CAT8, AEP2, RIT1, HAS1, GOT1, GSR1, PRC1, LIP1, SCW10, GAS1, PSE1, NIP1, YMR315W, YMR316C-A, FET4, YNL337W, SNO2,
SNZ2, MDJ2, EGT2, HXT14, PHA2, EMW1, KRI1, BXI1, YPT11, RPS19B, TOS6, TRF5, YNL296W, MRX6, RIM21, PUS4, RFC3, PCL1, SEC21, CUS2, YNL285W, MRPL10, POP3, CAF120, BOR1,
TOF1, BNI1, BSC4, PIK1, YNL266W, IST1, POL2, ORC5, LTO1, SIP3, FOL1, MRPL17, NRD1, MPA43, RPA49, CRS1, YTP1, YNL235C, BNI4, URE2, YNL228W, SSU72, POP1, MGS1, IES2,
PEX17, MER1, SSB2, YNL208W, RIO2, SPS18, PSY2, WHI3, SLZ1, KAR1, UBP10, MRPL19, IPI3, RHO5, YNL179C, MRPL22, NOP13, FMP41, SKO1, YNL162W-A, RPL42A, CBK1, YGP1, ASI2, IGO1,
GIM3, RPC31, YNL150W, YNL146W, AAH1, YNL140C, NAM9, TOM22, CPT1, TEP1, NAF1, NCS2, DMA2, YNL114C, RPC19, DBP2, NOP15, YAF9, INP52, YNL105W, LEU4, RAS2, PHO23, RPS7B, TOP2,
PMS1, TPM1, NIS1, MLF3, MSK1, LAT1, RPL16B, YNL067W-A, RPL9B, SUN4, GCD10, YNL057W, VAC7, MSG5, COX5A, ALG11, LAP2, YIP3, YNL043C, BOP3, IDH1, HHT2, HHF2, KTR5, YNL028W,
SSN8, FAP1, HDA1, YNL019C, YNL018C, SPO1, PYP1, ASI3, SIS1, MRP7, HRB1, RLP7, DOM34, YNR001W-A, RPC34, YNR005C, VPS27, URK1, YNR014W, SMM1, ACC1, RCF2, ATP23, YNR021W, SNF12,
MPP6, SEC12, ALG12, HUB1, DBP6, ZRG17, COQ2, MVD1, TRM112, FPK1, MSO1, LYS9, POP2, NOG2, ESF2, BIO3, PUL3, PUL4, YNR064C, YNR066C, DSE4, MAN2, AIF1, PAU6, YOL162W,
HPF1, DCP1, PSF3, CTR9, NOP8, RRP40, PPM2, ARG8, CDC33, RTC1, PFK27, HRT1, ALR1, VPS68, TRM11, RPS19A, RPL18A, YOL118C, PAP2, PTH4, MSB4, NDJ1, WRS1, HMI1, RFC4,
TRM10, MHF1, YOL085C, PHM7, ATG19, IRA2, YOL079W, BRX1, NUF2, INP54, PRS5, MAM3, GPD2, YOL057W, PSH1, SPE2, RRT8, LDS2, NOP12, YOL036W, YOL035C, SMC5, MSE1, OPI10, MDM38,
LAG2, DIS3, TAT2, IRC10, YOL013W-A, HRD1, PLB3, RCL1, CSI2, TOP1, PHO80, YSP3, UTP23, TSR3, TIR2, YOR015W, PET127, ROD1, SFM1, HST3, DFG16, AKR2, CYC2, HIR2, CKB2,
YOR041C, IRC23, TOM6, DBP5, STD1, RAT1, RSB1, TMC1, YOR053W, NOB1, ASE1, CKA2, YNG1, MSA1, ALG8, VPS5, GYP1, NRT1, UFE1, SKI7, BUD21, TGL5, YOR082C, LPX1, OST3,
TCB1, TMA46, ARF3, RPS7A, KTR1, RAS1, YOR102W, RGS2, LEU9, INP53, TFC7, CEX1, RTC5, LEO1, CAT5, ADE2, BAG7, YOR139C, SFL1, ARP8, PNO1, YOR146W, MDM32, RPB2, PET123,
SME1, MTR10, YRR1, RPS28A, GLN4, YOR169C, YOR170W, YRM1, DCS2, ALE1, HEM15, MPC54, GAC1, FYV12, TUF1, MSB1, IES4, THI72, TOA1, SLK19, MCA1, MRM1, HIS3, YOR203W, NOC2,
RET1, STE4, SPR2, AIM41, RUD3, RCN2, DSC3, RPB8, ISU2, HER1, WTM1, KIN4, RPL33B, IRC13, DFR1, ABP140, PUS7, ESA1, DGA1, ENV9, SRL1, CLP1, TMA16, CDC31, GPN2,
FSF1, YTM1, YOR277C, FSH3, YOR282W, RRP36, SNF2, YPK9, RRS1, TIM18, ISW2, BIL1, MCH5, SLY41, YOR309C, NOP58, DGK1, YOR318C, YOR325W, PDR10, YOR333C, MRS2, KRE5, RPA43, RPA190,
REV1, PYK2, MEK1, GDS1, CIR2, VTS1, YOR364W, YOR366W, RAD17, RPS12, GPB1, NDD1, AMF1, RDR1, FIT2, YOR392W, PAU21, PAU22, FEX2, SAM3, SAM4, ATP15, MDL2, KAR9, PLC1,
DIM1, KEL3, APM1, THI21, YPL257W, CLN2, HFI1, YAH1, ATG41, GAL4, RBD2, YPL245W, SRP68, IQG1, SUI3, ENV7, RVB2, SSO1, FAS2, NEW1, FLC1, RPL1A, PCL8, BMS1, YPL216W,
